SEC31 (SGD:S000002354)
Organism: Saccharomyces cerevisiae S288C
Type: Gene Ontology causal activity model

Annotated activities:
- SEC31 acts in COPII-coated vesicle budding [PMID 12475940]
- SEC31 has structural molecule activity [PMID 17604721]
Other statements:
- SEC31 (located in mating projection tip) [PMID 19053807]
- SEC31 (part of COPII vesicle coat) [PMID 8004676]